# amorpha-4,11-diene 12-monooxygenase
KEGG ortholog K21716
Symbol: CYP71AV1
EC: 1.14.14.114

[Functional classification]
* KEGG Orthology (KO) > Brite Hierarchies > Protein families: metabolism > Cytochrome P450
* Enzymes > 1. Oxidoreductases > 1.14  Acting on paired donors, with incorporation or reduction of molecular oxygen > 1.14.14  With reduced flavin or flavoprotein as one donor, and incorporation of one atom of oxygen into the other donor > 1.14.14.114  amorpha-4,11-diene 12-monooxygenase
* Cytochrome P450 > Cytochrome P450, plant type > CYP71 family

[References]
* Teoh KH et al. Artemisia annua L. (Asteraceae) trichome-specific cDNAs reveal CYP71AV1, a cytochrome P450 with a key role in the biosynthesis of the antimalarial sesquiterpene lactone artemisinin. FEBS Lett 580:1411-6 (2006) doi:10.1016/j.febslet.2006.01.065
